MNXR140483: reaction in the MetaNetX namespace

Reaction: NADH + 3-hydroxypentanoyl-CoA + acetyl-CoA + H(+) + H2O2 = 3-hydroxy-heptanoyl-CoA + CoA + O2 + NAD(+) + H2O
Mass and charge balanced.
Compounds:
- NADH (MNXM10; chebi:57945), C21H27N7O14P2, charge -2, SMILES NC(=O)C1=CN([C@@H]2O[C@H](COP(=O)([O-])OP(=O)([O-])OC[C@H]3O[C@@H](N4C=NC5=C4N=CN=C5N)[C@H](O)[C@@H]3O)[C@@H](O)[C@H]2O)C=CC1
- 3-hydroxypentanoyl-CoA (MNXM1101909; chebi:231432), C26H40N7O18P3S, charge -4, SMILES CCC(O)CC(=O)SCCNC(=O)CCNC(=O)[C@H](O)C(C)(C)COP(=O)([O-])OP(=O)([O-])OC[C@H]1O[C@@H](N2C=NC3=C2N=CN=C3N)[C@H](O)[C@@H]1OP(=O)([O-])[O-]
- acetyl-CoA (MNXM1104266; chebi:57288), C23H34N7O17P3S, charge -4, SMILES CC(=O)SCCNC(=O)CCNC(=O)[C@H](O)C(C)(C)COP(=O)([O-])OP(=O)([O-])OC[C@H]1O[C@@H](N2C=NC3=C2N=CN=C3N)[C@H](O)[C@@H]1OP(=O)([O-])[O-]
- H(+) (MNXM1; mnx:PROTON), H, charge 1, SMILES [H+]
- H2O2 (MNXM732620; chebi:16240), H2O2, charge 0, SMILES [H]OO[H]
- 3-hydroxy-heptanoyl-CoA (MNXM1101959; metacycM:CPD-15659), C28H44N7O18P3S, charge -4, SMILES CCCCC(O)CC(=O)SCCNC(=O)CCNC(=O)[C@H](O)C(C)(C)COP(=O)([O-])OP(=O)([O-])OC[C@H]1O[C@@H](N2C=NC3=C2N=CN=C3N)[C@H](O)[C@@H]1OP(=O)([O-])[O-]
- CoA (MNXM727276; chebi:57287), C21H32N7O16P3S, charge -4, SMILES CC(C)(COP(=O)([O-])OP(=O)([O-])OC[C@H]1O[C@@H](N2C=NC3=C2N=CN=C3N)[C@H](O)[C@@H]1OP(=O)([O-])[O-])[C@@H](O)C(=O)NCCC(=O)NCCS
- O2 (MNXM735438; chebi:15379), O2, charge 0, SMILES O=O
- NAD(+) (MNXM8; chebi:57540), C21H26N7O14P2, charge -1, SMILES NC(=O)C1=CC=C[N+]([C@@H]2O[C@H](COP(=O)([O-])OP(=O)([O-])OC[C@H]3O[C@@H](N4C=NC5=C4N=CN=C5N)[C@H](O)[C@@H]3O)[C@@H](O)[C@H]2O)=C1
- H2O (WATER; mnx:WATER), H2O, charge 0, SMILES [H]O[H]

The same reaction in each source database:
- MetaCyc RXN-14781: 3-hydroxy-heptanoyl-CoA + coenzyme A + NAD+ + H2O + dioxygen => 3-hydroxypentanoyl-CoA + acetyl-CoA + NADH + hydrogen peroxide + H+
- ModelSEED rxn46007: H2O + NAD + O2 + CoA + 3-hydroxy-heptanoyl-CoA = NADH + Acetyl-CoA + H2O2 + H+ + CPD-15660
